Dickkopf-1 induces angiogenesis via VEGF receptor 2 regulation independent of the Wnt signaling pathway
Dickkopf-1 induces angiogenesis via VEGF receptor 2 regulation independent of the Wnt signaling pathway. Sung Hoon Choi, et al. Oncotarget. 2017 Aug 29;8(35):58974-58984. PMC5601707, F6

. Conclusive figure summarizing the results.

Automatic matches of the figure's words to Homo sapiens gene names (unchecked): KDR, AKT2, MAPK1, AKT1, AKT3, MAPK3, DKK1
